Relations of Homo sapiens MICOS13 in Comparative Toxicogenomics Database, through Pathway Commons
Gene-to-gene relations here were derived automatically, often by joining two papers through a shared chemical. They need not mean that one gene acts on the other.

MICOS13 has its state changed by AQP7 [PMID 11972053, 32406909]; AQP9 [PMID 11972053, 19341753, 32406909]; AS3MT [PMID 28537708, 32406909]; CTSL [PMID 23968587, 32406909]; GSTO1 [PMID 16930657, 32406909]; PNP [PMID 12928150, 19248796, 32406909]; SLCO1B1 [PMID 16479312, 32406909].
MICOS13 is affected by 2-palmitoylglycerol [PMID 37199045]; aristolochic acid A [PMID 33212167]; arsenite(3-) [PMID 32406909]; bisphenol F [PMID 34186270]; chloropicrin [PMID 26352163]; cisplatin [PMID 27594783]; hydralazine [PMID 17183730]; methotrexate [PMID 16817978]; methyl methanesulfonate [PMID 23649840]; rotenone [PMID 29955902]; sodium arsenite [PMID 34032870]; sunitinib [PMID 31533062]; temozolomide [PMID 31758290]; tris(2-butoxyethyl) phosphate [PMID 29024780]; valproic acid [PMID 17183730, 23179753, 27188386]; vorinostat [PMID 27188386].
MICOS13 is in a complex with G3BP1.